A, Hexosamine biosynthetic pathway (HBP) and the metabolic labeling strategy of UDP-GlcNAc from 13C-glucose
A Novel Quantitative Mass Spectrometry Platform for Determining Protein O-GlcNAcylation Dynamics. Xiaoshi Wang, et al. Mol Cell Proteomics. 2016 Jul;15(7):2462-2475. PMC4937517, F1

A, Hexosamine biosynthetic pathway (HBP) and the metabolic labeling strategy of UDP-GlcNAc from 13C-glucose. Species that are heavy labeled are marked with an asterisk. B, Modification cycle of O-GlcNAcylation. Protein O-GlcNAcylation reaction involves a UDP-GlcNAc cofactor and two enzymes that are O-GlcNAc transferase (OGT) and O-GlcNAcase (OGA) that add and remove the O-GlcNAc moiety, respectively. C, Workflow for the O-GlcNAc peptide analysis, including isotopic labeling, sample preparation, mass spectrometry, and quantification.
